COL4A4 (collagen, type IV, alpha 4)
Signalling relations curated in SPIKE. Organism: Homo sapiens.

Member of: Collagen-IV (family)
Interacts with: FBLN2 (IP) [PMID 16713569]; MATN2 (IP) [PMID 16713569]